Disease: von Willebrand disease
KEGG disease H02092
Category: Hematologic disease

Von Willebrand disease (VWD) is the most common autosomally inherited bleeding disorder characterized by abnormal quantity or quality of von Willebrand factor (VWF). Type 1 VWD exhibits a mild to moderate reduction in functionally normal VWF; type 2 VWD involves the expression of functionally abnormal VWF (further subdivided into types 2A, 2B, 2M, and 2N); and type 3 VWD presents the virtually complete absence of VWF. Clinical symptoms of VWD include predominantly mild mucosal bleeding. Joint bleeding can occur in the most severe forms.

[Genes]
* VWF (von Willebrand factor)

[Pathways]
* Complement and coagulation cascades (hsa04610)
* Integrin signaling (hsa04518)

[Networks]
* Coagulation cascade (nt06514)
* Integrin signaling (nt06548)

[Drugs]
* Desmopressin acetate

[Parent group]
* Hemophilia

[Classification]
* Human diseases in ICD-11 classification > 03 Diseases of the blood or blood-forming organs > Coagulation defects, purpura or other haemorrhagic or related conditions > Coagulation defects > Congenital or constitutional haemorrhagic condition > 3B12  Von Willebrand disease
* Pathway-based classification of diseases > Cellular process > nt06548  Integrin signaling
* Pathway-based classification of diseases > Immune system > nt06514  Coagulation cascade

[Cross-references]
* ICD-11: 3B12
* MeSH: D014842 D056725 D056728 D056729
* OMIM: 193400 613554 277480

[References]
* Von Willebrand EA. Hereditary pseudohaemophilia. Haemophilia 5:223-31; discussion 222 (1999) doi:10.1046/j.1365-2516.1999.00302.x
* Roberts JC and Flood VH. Laboratory diagnosis of von Willebrand disease. Int J Lab Hematol 37 Suppl 1:11-7 (2015) doi:10.1111/ijlh.12345
* Lillicrap D. von Willebrand disease: advances in pathogenetic understanding, diagnosis, and therapy. Blood 122:3735-40 (2013) doi:10.1182/blood-2013-06-498303
* Ng C et al. Diagnostic approach to von Willebrand disease. Blood 125:2029-37 (2015) doi:10.1182/blood-2014-08-528398
* Zhang ZP et al. Mutations of von Willebrand factor gene in families with von Willebrand disease in the Aland Islands. Proc Natl Acad Sci U S A 90:7937-40 (1993) PMID:8367445
* Eikenboom JC et al. Characterization of the genetic defects in recessive type 1 and type 3 von Willebrand disease patients of Italian origin. Thromb Haemost 79:709-17 (1998) PMID:9569178
